PPM1A: innate immunity interactions
Curated in InnateDB. Organism: Homo sapiens.

- PPM1A physically interacts with MAPK14 (physical interaction). anti tag coimmunoprecipitation, fibroblast, kidney, PMID 9707433
- Phosphorylation of MAP2K4 by PPM1A (dephosphorylation; MAP2K4 as enzyme target, PPM1A as enzyme). phosphatase assay, fibroblast, kidney, PMID 9707433
- Phosphorylation of MAP2K6 by PPM1A (dephosphorylation; MAP2K6 as enzyme target, PPM1A as enzyme). phosphatase assay, fibroblast, kidney, PMID 9707433
- Phosphorylation of MAPK14 by PPM1A (dephosphorylation; MAPK14 as enzyme target, PPM1A as enzyme). phosphatase assay, PMID 9707433; phosphatase assay, PMID 23560844